Type: peptide

Targets:
APRIL (fusion protein, binding, selective; pKd 12.0; human)
BAFF (fusion protein, binding, selective; pKd 10.2; human; PMID 36705554)

Ligand: povetacicept